Organism: Homo sapiens
Source: DisGeNet, disease

Members (2):
- C2CD3, OFD1

Category: Orofaciodigital Syndrome I